MNXR135880: Lysophospholipase L2 (2-acylglycerophosphoethanolamine, n-C12:0)

Reaction: 2-Acyl-sn-glycero-3-phosphoethanolamine dodecanoyl (MNXM146494) + H2O (WATER) = dodecanoate (MNXM402) + sn-glycero-3-phosphoethanolamine (MNXM734941)
Not balanced or not checked.
Compounds:
- 2-Acyl-sn-glycero-3-phosphoethanolamine dodecanoyl (MNXM146494; seedM:cpd15336)
- H2O (WATER; mnx:WATER), H2O, charge 0, SMILES [H]O[H]
- dodecanoate (MNXM402; chebi:18262), C12H23O2, charge -1, SMILES CCCCCCCCCCCC(=O)[O-]
- sn-glycero-3-phosphoethanolamine (MNXM734941; chebi:143890), C5H14NO6P, charge 0, SMILES [NH3+]CCOP(=O)([O-])OC[C@H](O)CO
EC numbers: 3.1.1.5 (lysophospholipase)

The same reaction in each source database:
- ModelSEED rxn08838 (Lysophospholipase L2 (2-acylglycerophosphoethanolamine, n-C12:0); LPLIPAL2E120): H2O + 2-Acyl-sn-glycero-3-phosphoethanolamine dodecanoyl = H+ + Glycerophosphoethanolamine + ddca
